YGR151C (SGD:S000003383)
Organism: Saccharomyces cerevisiae S288C
Type: Gene Ontology causal activity model

Annotated activities:
- YGR151C has no recorded biological process [GO_REF:0000015]
- YGR151C has no recorded molecular function [GO_REF:0000015]
Other statements:
- YGR151C (located in cytoplasm) [PMID 22842922]
- YGR151C (located in nucleus) [PMID 22842922]